Equation: a (9Z,12Z)-octadecadienoyl-containing glycerolipid + 2 Fe(II)-[cytochrome b5] + O2 + 2 H(+) = (6Z,9Z,12Z)-octadecatrienoyl-containing glycerolipid + 2 Fe(III)-[cytochrome b5] + 2 H2O
Left side:
- a (9Z,12Z)-octadecadienoyl-containing glycerolipid [linoleoyl-containing glycerolipid]: CHEBI:88351; formula C18H31OR, charge 0; SMILES *C(=O)CCCCCCC/C=C\C/C=C\CCCCC
- O2 [dioxygen]: CHEBI:15379; formula O2, charge 0; SMILES O=O
- 2 x Fe(II)-[cytochrome b5]: GENERIC:10438; reactive part Fe(2+) (CHEBI:29033)
- 2 x H(+) [hydron]: CHEBI:15378; formula H, charge 1; SMILES [H+]
Right side:
- (6Z,9Z,12Z)-octadecatrienoyl-containing glycerolipid [γ-linolenoyl-containing glycerolipid]: CHEBI:90081; formula C18H29OR, charge 0; SMILES *C(=O)CCCC/C=C\C/C=C\C/C=C\CCCCC
- 2 x Fe(III)-[cytochrome b5]: GENERIC:10439; reactive part Fe(3+) (CHEBI:29034)
- 2 x H2O [water]: CHEBI:15377; formula H2O, charge 0; SMILES O
Reaction SMILES (left to right): *C(=O)CCCCCCC/C=C\C/C=C\CCCCC.[Fe+2].[Fe+2].O=O.[H+].[H+]>>*C(=O)CCCC/C=C\C/C=C\C/C=C\CCCCC.[Fe+3].[Fe+3].[H]O[H].[H]O[H]
Status: approved, chemically balanced.

Enzymes curated in Swiss-Prot (4 proteins, 3 organisms):
- Borago officinalis (Bourrache) (Borage): (O04353; experimental; PMID:9108131)
- Ceratodon purpureus (Fire moss) (Dicranum purpureum): (Q9LEM9; experimental; PMID:10848999); (Q9LEN0; experimental; PMID:10848999)
- Physcomitrium patens (Spreading-leaved earth moss) (Physcomitrella patens): DES6 (Q9ZNW2; experimental; PMID:9744093)

Literature: PMID:9108131, PMID:10848999, PMID:9744093

Enzyme classification: EC 1.14.19.47, acyl-lipid (9-3)-desaturase
Cross-references: MetaCyc RXN-11680
Rhea entry RHEA:46284.
